Ortholog: omega-3 fatty acid desaturase (Delta-15 desaturase)
KEGG ortholog K23006
Symbol: FAD3
EC: 1.14.19.-

Reactions catalysed
Linoleoyl-CoA + 2 Ferrocytochrome b5 + Oxygen + 2 H+ <=> (9Z,12Z,15Z)-Octadecatrienoyl-CoA + 2 Ferricytochrome b5 + 2 H2O (R12205)

Pathways
Biosynthesis of unsaturated fatty acids (map01040)
Metabolic pathways (map01100)
Fatty acid metabolism (map01212)

Cross-references
GO: 0042389

References
Kainou K et al. Isolation of Delta12 and omega3-fatty acid desaturase genes from the yeast Kluyveromyces lactis and their heterologous expression to produce linoleic and alpha-linolenic acids in Saccharomyces cerevisiae. Yeast 23:605-12 (2006) doi:10.1002/yea.1378
Murayama SY et al. Construction and functional analysis of fatty acid desaturase gene disruptants in Candida albicans. Microbiology 152:1551-8 (2006) doi:10.1099/mic.0.28751-0
